Foxa3 (MGI:MGI:1347477)
GO-CAM causal activity model. Organism: Mus musculus.

Annotated activities:
- Foxa3 has DNA binding [PMID 7683413]
- Foxa3 acts causally upstream of or within regulation of DNA-templated transcription [PMID 11546810]
- Foxa3 acts causally upstream of or within intracellular glucose homeostasis [PMID 11546810]
- Foxa3 acts causally upstream of or within cellular response to starvation [PMID 11546810]
- Foxa3 acts causally upstream of or within positive regulation of transcription by RNA polymerase II (input Agr2) [PMID 19759516]
- Foxa3 acts causally upstream of or within hematopoietic stem cell homeostasis [PMID 26880577]
- Foxa3 has sequence-specific DNA binding; occurs in liver [PMID 8306889]
Other statements:
- Foxa3 (located in nucleus (part of liver)) [PMID 8306889]